Pathway figure: Different signaling pathways triggered by different iNOS inducers that regulate iNOS expression (left: activation of NFKB pathway; right: activation of JAK/STAT-1A pathway)
Paper: Inducible Nitric Oxide Synthase: Regulation, Structure, and Inhibition. Maris A. Cinelli, et al. Med Res Rev. ;40(1):158-189. PMC6908786, F4
Text mining of the figure suggests these Homo sapiens genes: TLR4, MYD88, TRAF6

Caption: Different signaling pathways triggered by different iNOS inducers that regulate iNOS expression (left: activation of NF-κB pathway; right: activation of JAK/STAT-1α pathway).
